Zrsr2 (MGI:MGI:103287)
Organism: Mus musculus
Type: Gene Ontology causal activity model

Other statements:
- Zrsr2 (located in nucleolus) [PMID 11555636]